RNF152
Organism: Homo sapiens
Identifier: Q8N8N0
Protein name: E3 ubiquitin-protein ligase RNF152

Regulation collected from pathway and interaction resources:
- BIRC6+RPS27A complex activates RNF152 [SIGNOR; PMID 34199813]
- BIRC6+UBA52 complex activates RNF152 [SIGNOR; PMID 34199813]
- BIRC6+UBB complex activates RNF152 [SIGNOR; PMID 34199813]
- BIRC6+UBC complex activates RNF152 [SIGNOR; PMID 34199813]
- RPS27A+UBE2A complex activates RNF152 [SIGNOR; PMID 34199813]
- RPS27A+UBE2B complex activates RNF152 [SIGNOR; PMID 34199813]
- RPS27A+UBE2C complex activates RNF152 [SIGNOR; PMID 34199813]
- RPS27A+UBE2D1 complex activates RNF152 [SIGNOR; PMID 34199813]
- RPS27A+UBE2D2 complex activates RNF152 [SIGNOR; PMID 34199813]
- RPS27A+UBE2D3 complex activates RNF152 [SIGNOR; PMID 34199813]
- RPS27A+UBE2D4 complex activates RNF152 [SIGNOR; PMID 34199813]
- RPS27A+UBE2E1 complex activates RNF152 [SIGNOR; PMID 34199813]
- RPS27A+UBE2E2 complex activates RNF152 [SIGNOR; PMID 34199813]
- RPS27A+UBE2E3 complex activates RNF152 [SIGNOR; PMID 34199813]
- RPS27A+UBE2G1 complex activates RNF152 [SIGNOR; PMID 34199813]
- RPS27A+UBE2G2 complex activates RNF152 [SIGNOR; PMID 34199813]
- RPS27A+UBE2H complex activates RNF152 [SIGNOR; PMID 34199813]
- RPS27A+UBE2I complex activates RNF152 [SIGNOR; PMID 34199813]
- RPS27A+UBE2J1 complex activates RNF152 [SIGNOR; PMID 34199813]
- RPS27A+UBE2J2 complex activates RNF152 [SIGNOR; PMID 34199813]
- RPS27A+UBE2K complex activates RNF152 [SIGNOR; PMID 34199813]
- RPS27A+UBE2L3 complex activates RNF152 [SIGNOR; PMID 34199813]
- RPS27A+UBE2L5 complex activates RNF152 [SIGNOR; PMID 34199813]
- RPS27A+UBE2L6 complex activates RNF152 [SIGNOR; PMID 34199813]
- RPS27A+UBE2M complex activates RNF152 [SIGNOR; PMID 34199813]
- RPS27A+UBE2N complex activates RNF152 [SIGNOR; PMID 34199813]
- RPS27A+UBE2NL complex activates RNF152 [SIGNOR; PMID 34199813]
- RPS27A+UBE2Q1 complex activates RNF152 [SIGNOR; PMID 34199813]
- RPS27A+UBE2Q2 complex activates RNF152 [SIGNOR; PMID 34199813]
- RPS27A+UBE2R2 complex activates RNF152 [SIGNOR; PMID 34199813]
- RPS27A+UBE2S complex activates RNF152 [SIGNOR; PMID 34199813]
- RPS27A+UBE2T complex activates RNF152 [SIGNOR; PMID 34199813]
- RPS27A+UBE2U complex activates RNF152 [SIGNOR; PMID 34199813]
- RPS27A+UBE2V1 complex activates RNF152 [SIGNOR; PMID 34199813]
- RPS27A+UBE2V2 complex activates RNF152 [SIGNOR; PMID 34199813]
- RPS27A+UBE2W complex activates RNF152 [SIGNOR; PMID 34199813]
- RPS27A+UBE2Z complex activates RNF152 [SIGNOR; PMID 34199813]
- UBA52+UBE2A complex activates RNF152 [SIGNOR; PMID 34199813]
- UBA52+UBE2B complex activates RNF152 [SIGNOR; PMID 34199813]
- UBA52+UBE2C complex activates RNF152 [SIGNOR; PMID 34199813]
- UBA52+UBE2D1 complex activates RNF152 [SIGNOR; PMID 34199813]
- UBA52+UBE2D2 complex activates RNF152 [SIGNOR; PMID 34199813]
- UBA52+UBE2D3 complex activates RNF152 [SIGNOR; PMID 34199813]
- UBA52+UBE2D4 complex activates RNF152 [SIGNOR; PMID 34199813]
- UBA52+UBE2E1 complex activates RNF152 [SIGNOR; PMID 34199813]
- UBA52+UBE2E2 complex activates RNF152 [SIGNOR; PMID 34199813]
- UBA52+UBE2E3 complex activates RNF152 [SIGNOR; PMID 34199813]
- UBA52+UBE2G1 complex activates RNF152 [SIGNOR; PMID 34199813]
- UBA52+UBE2G2 complex activates RNF152 [SIGNOR; PMID 34199813]
- UBA52+UBE2H complex activates RNF152 [SIGNOR; PMID 34199813]
- UBA52+UBE2I complex activates RNF152 [SIGNOR; PMID 34199813]
- UBA52+UBE2J1 complex activates RNF152 [SIGNOR; PMID 34199813]
- UBA52+UBE2J2 complex activates RNF152 [SIGNOR; PMID 34199813]
- UBA52+UBE2K complex activates RNF152 [SIGNOR; PMID 34199813]
- UBA52+UBE2L3 complex activates RNF152 [SIGNOR; PMID 34199813]
- UBA52+UBE2L5 complex activates RNF152 [SIGNOR; PMID 34199813]
- UBA52+UBE2L6 complex activates RNF152 [SIGNOR; PMID 34199813]
- UBA52+UBE2M complex activates RNF152 [SIGNOR; PMID 34199813]
- UBA52+UBE2N complex activates RNF152 [SIGNOR; PMID 34199813]
- UBA52+UBE2NL complex activates RNF152 [SIGNOR; PMID 34199813]
- UBA52+UBE2Q1 complex activates RNF152 [SIGNOR; PMID 34199813]
- UBA52+UBE2Q2 complex activates RNF152 [SIGNOR; PMID 34199813]
- UBA52+UBE2R2 complex activates RNF152 [SIGNOR; PMID 34199813]
- UBA52+UBE2S complex activates RNF152 [SIGNOR; PMID 34199813]
- UBA52+UBE2T complex activates RNF152 [SIGNOR; PMID 34199813]
- UBA52+UBE2U complex activates RNF152 [SIGNOR; PMID 34199813]
- UBA52+UBE2V1 complex activates RNF152 [SIGNOR; PMID 34199813]
- UBA52+UBE2V2 complex activates RNF152 [SIGNOR; PMID 34199813]
- UBA52+UBE2W complex activates RNF152 [SIGNOR; PMID 34199813]
- UBA52+UBE2Z complex activates RNF152 [SIGNOR; PMID 34199813]
- UBB+UBE2A complex activates RNF152 [SIGNOR; PMID 34199813]
- UBB+UBE2B complex activates RNF152 [SIGNOR; PMID 34199813]
- UBB+UBE2C complex activates RNF152 [SIGNOR; PMID 34199813]
- UBB+UBE2D1 complex activates RNF152 [SIGNOR; PMID 34199813]
- UBB+UBE2D2 complex activates RNF152 [SIGNOR; PMID 34199813]
- UBB+UBE2D3 complex activates RNF152 [SIGNOR; PMID 34199813]
- UBB+UBE2D4 complex activates RNF152 [SIGNOR; PMID 34199813]
- UBB+UBE2E1 complex activates RNF152 [SIGNOR; PMID 34199813]
- UBB+UBE2E2 complex activates RNF152 [SIGNOR; PMID 34199813]
- UBB+UBE2E3 complex activates RNF152 [SIGNOR; PMID 34199813]
- UBB+UBE2G1 complex activates RNF152 [SIGNOR; PMID 34199813]
- UBB+UBE2G2 complex activates RNF152 [SIGNOR; PMID 34199813]
- UBB+UBE2H complex activates RNF152 [SIGNOR; PMID 34199813]
- UBB+UBE2I complex activates RNF152 [SIGNOR; PMID 34199813]
- UBB+UBE2J1 complex activates RNF152 [SIGNOR; PMID 34199813]
- UBB+UBE2J2 complex activates RNF152 [SIGNOR; PMID 34199813]
- UBB+UBE2K complex activates RNF152 [SIGNOR; PMID 34199813]
- UBB+UBE2L3 complex activates RNF152 [SIGNOR; PMID 34199813]
- UBB+UBE2L5 complex activates RNF152 [SIGNOR; PMID 34199813]
- UBB+UBE2L6 complex activates RNF152 [SIGNOR; PMID 34199813]
- UBB+UBE2M complex activates RNF152 [SIGNOR; PMID 34199813]
- UBB+UBE2N complex activates RNF152 [SIGNOR; PMID 34199813]
- UBB+UBE2NL complex activates RNF152 [SIGNOR; PMID 34199813]
- UBB+UBE2Q1 complex activates RNF152 [SIGNOR; PMID 34199813]
- UBB+UBE2Q2 complex activates RNF152 [SIGNOR; PMID 34199813]
- UBB+UBE2R2 complex activates RNF152 [SIGNOR; PMID 34199813]
- UBB+UBE2S complex activates RNF152 [SIGNOR; PMID 34199813]
- UBB+UBE2T complex activates RNF152 [SIGNOR; PMID 34199813]
- UBB+UBE2U complex activates RNF152 [SIGNOR; PMID 34199813]
- UBB+UBE2V1 complex activates RNF152 [SIGNOR; PMID 34199813]
- UBB+UBE2V2 complex activates RNF152 [SIGNOR; PMID 34199813]
- UBB+UBE2W complex activates RNF152 [SIGNOR; PMID 34199813]
- UBB+UBE2Z complex activates RNF152 [SIGNOR; PMID 34199813]
- UBC+UBE2A complex activates RNF152 [SIGNOR; PMID 34199813]
- UBC+UBE2B complex activates RNF152 [SIGNOR; PMID 34199813]
- UBC+UBE2C complex activates RNF152 [SIGNOR; PMID 34199813]
- UBC+UBE2D1 complex activates RNF152 [SIGNOR; PMID 34199813]
- UBC+UBE2D2 complex activates RNF152 [SIGNOR; PMID 34199813]
- UBC+UBE2D3 complex activates RNF152 [SIGNOR; PMID 34199813]
- UBC+UBE2D4 complex activates RNF152 [SIGNOR; PMID 34199813]
- UBC+UBE2E1 complex activates RNF152 [SIGNOR; PMID 34199813]
- UBC+UBE2E2 complex activates RNF152 [SIGNOR; PMID 34199813]
- UBC+UBE2E3 complex activates RNF152 [SIGNOR; PMID 34199813]
- UBC+UBE2G1 complex activates RNF152 [SIGNOR; PMID 34199813]
- UBC+UBE2G2 complex activates RNF152 [SIGNOR; PMID 34199813]
- UBC+UBE2H complex activates RNF152 [SIGNOR; PMID 34199813]
- UBC+UBE2I complex activates RNF152 [SIGNOR; PMID 34199813]
- UBC+UBE2J1 complex activates RNF152 [SIGNOR; PMID 34199813]
- UBC+UBE2J2 complex activates RNF152 [SIGNOR; PMID 34199813]
- UBC+UBE2K complex activates RNF152 [SIGNOR; PMID 34199813]
- UBC+UBE2L3 complex activates RNF152 [SIGNOR; PMID 34199813]
- UBC+UBE2L5 complex activates RNF152 [SIGNOR; PMID 34199813]
- UBC+UBE2L6 complex activates RNF152 [SIGNOR; PMID 34199813]
- UBC+UBE2M complex activates RNF152 [SIGNOR; PMID 34199813]
- UBC+UBE2N complex activates RNF152 [SIGNOR; PMID 34199813]
- UBC+UBE2NL complex activates RNF152 [SIGNOR; PMID 34199813]
- UBC+UBE2Q1 complex activates RNF152 [SIGNOR; PMID 34199813]
- UBC+UBE2Q2 complex activates RNF152 [SIGNOR; PMID 34199813]
- UBC+UBE2R2 complex activates RNF152 [SIGNOR; PMID 34199813]
- UBC+UBE2S complex activates RNF152 [SIGNOR; PMID 34199813]
- UBC+UBE2T complex activates RNF152 [SIGNOR; PMID 34199813]
- UBC+UBE2U complex activates RNF152 [SIGNOR; PMID 34199813]
- UBC+UBE2V1 complex activates RNF152 [SIGNOR; PMID 34199813]
- UBC+UBE2V2 complex activates RNF152 [SIGNOR; PMID 34199813]
- UBC+UBE2W complex activates RNF152 [SIGNOR; PMID 34199813]
- UBC+UBE2Z complex activates RNF152 [SIGNOR; PMID 34199813]
- Binding partners, no direction known: TSPAN12 [HINT, HuRI; PMID 33602225]; UBE2N [HINT, Lit-BM-17; PMID 25936802, 19690564]

Intercellular roles and location: intracellular, transmembrane, transmembrane predicted